Curated chemical-gene interactions, Comparative Toxicogenomics Database
Organism: Homo sapiens

The compound results in increased secretion of protein:
- CCL2, CXCL8, HEXB (PMID 40451003)

The compound binds to protein:
- MRGPRX2 (PMID 40451003)

Effects on cell and tissue processes:
- [aristolochic acid I affects cellular metabolic process] which results in decreased abundance of the compound, in Kidney, Cell Line (PMID 33212167)
- [the compound results in increased positive regulation of histamine secretion by mast cell] which results in increased secretion of Histamine, in Mast Cells, Cell Line (PMID 40451003)
- the compound results in increased positive regulation of mast cell activation, in Mast Cells, Cell Line (PMID 40451003)

Compound: alpha-curcumene (MeSH C086829)
